Organism: Corynebacteriaceae
Source: RegPrecise 3
Regulator type: Transcription factor
Regulation mode: repressor
Genomes: Corynebacterium efficiens YS-314 (2 genes); Corynebacterium glutamicum ATCC 13032 (4 genes); Corynebacterium diphtheriae NCTC 13129 (2 genes); Corynebacterium aurimucosum ATCC 700975 (2 genes); Corynebacterium amycolatum SK46 (2 genes)
Most common sites: ACATGACCATTTCCTCACCT, AGATGACGTTTTCCTCATGA, ACATGAGGGTTTAGTCATCT, ATATGAGTAAGTCCTCATAT, ACATGACCATTTCCTCATCT, AGATGACAGTTTCCTCATAT

Regulated gene orthologs, most conserved first:
- accD1 (Propionyl-CoA carboxylase beta chain (EC 6.4.1.3)): 5 of 5 genomes (CE0738, cg0812, DIP0660, cauri_0563, CORAM0001_2207)
- fasB ([Acyl-carrier-protein] acetyl transferase of FASI (EC 2.3.1.38) / Enoyl-[acyl-carrier-protein] reductase of FASI (EC 1.3.1.9) / 3-hydroxypalmitoyl-[acyl-carrier-protein] dehydratase of FASI (EC 4.2.1.61) / [Acyl-carrier-protein] malonyl transferase of ...): 4 of 5 genomes (CE2392, cg2743, DIP1846, CORAM0001_1183)
- accBC (Biotin carboxylase of acetyl-CoA carboxylase (EC 6.3.4.14) / Biotin carboxyl carrier protein of acetyl-CoA carboxylase): 2 of 5 genomes (cg0802, cauri_0555)
- fasA ([Acyl-carrier-protein] acetyl transferase of FASI (EC 2.3.1.38) / Enoyl-[acyl-carrier-protein] reductase of FASI (EC 1.3.1.9) / 3-hydroxypalmitoyl-[acyl-carrier-protein] dehydratase of FASI (EC 4.2.1.61) / [Acyl-carrier-protein] malonyl transferase of ...): 1 of 5 genomes (cg0957)

Regulog: FasR - Corynebacteriaceae
Biological process: Fatty acid biosynthesis
Regulator family: TetR
